Possible Homo sapiens genes, matched automatically to the figure's text: KIF3B, KIF3A, WWP2

Caption: Schematic representation of a working model for endosomal transport involving CLC-5 and KIF3B interaction in polarized cells. CLC-5 and KIF3B are expressed in polarized renal proximal tubular cells which reabsorb proteins and solutes via the receptor-mediated endocytic pathway that uses megalin and cubilin as the apical plasma membrane (APM) receptors (, , ). Ligands bind to these receptors at the APM where CLC-5 and interacting proteins Nedd4-2, NHERF2, and cofilin are also present (, , ). The receptor-ligand complex is internalized in vesicles, containing CLC-5 and CLC-4 (), which are anterogradely transported along microtubules via the Kinesin-2 complex (). These vesicles fuse with early endosomes where acidification involves the vacuolar H+-ATPase, with counter ions being provided by CLC-5 (). In nonpolarized cells, the orientation of the microtubules is reversed (), and CLC-5 vesicles would be transported to the cell surface.
Paper: CLC-5 and KIF3B interact to facilitate CLC-5 plasma membrane expression, endocytosis, and microtubular transport: relevance to pathophysiology of Dent's disease. Anita A. C. Reed, et al. Am J Physiol Renal Physiol. 2010 Feb;298(2):F365-F380. PMC2822520, Fig. 7
Pathway figure: A working model for endosomal transport involving CLC-5 and KIF3B interaction in polarized cells
